Reaction: (indol-3-yl)acetate (MNXM383) [side 1] = (indol-3-yl)acetate (MNXM383) [side 2]
Mass and charge balanced. Transport between compartments.
Compounds:
- (indol-3-yl)acetate (MNXM383; chebi:30854), C10H8NO2, charge -1, SMILES O=C([O-])CC1=CNC2=C1C=CC=C2

The same reaction in each source database:
- BiGG: Indole 3 acetate C10H8NO2 [model boundary] = Indole 3 acetate C10H8NO2 [extracellular]
- BiGG: Indole 3 acetate C10H8NO2 [extracellular] = Indole 3 acetate C10H8NO2 [cytosol]
- BiGG: Indole 3 acetate C10H8NO2 [extracellular] = Indole 3 acetate C10H8NO2 [periplasm]
- BiGG: Indole 3 acetate C10H8NO2 [mitochondrion] = Indole 3 acetate C10H8NO2 [cytosol]
- BiGG: Indole 3 acetate C10H8NO2 [model boundary] = Indole 3 acetate C10H8NO2 [cytosol]
- ModelSEED: Indoleacetate [inside] = Indoleacetate [outside]
- ModelSEED: Indoleacetate [outside] = Indoleacetate [inside]
- VMH: indole-3-acetate [mitochondrion] => indole-3-acetate [cytosol]
- VMH: indole-3-acetate [cytosol] => indole-3-acetate [extracellular]
- VMH: indole-3-acetate [extracellular] => indole-3-acetate [periplasm]

Names: EX ind3ac LPAREN e RPAREN; Transport of Indole-3-Acetate; Indole 3 acetate transport exterior; Indole 3 acetate mitochondrial transport via diffusion; Sink ind3ac; indole-3-acetate mitochondrial transport via diffusion; IND3ACtm; TRANS-RXNBWI-115356.ce; indole-3-acetate transport via diffusion

Source identifiers: BiGG EX_ind3ac_e, BiGG IND3ACt, BiGG IND3ACtex, BiGG IND3ACtm, BiGG SK_ind3ac_c, ModelSEED rxn09741, ModelSEED rxn29874, VMH HMR_9676, VMH IND3ACt, VMH IND3ACtex
MetaNetX MNXR100833
